Ortholog: enterotoxin Set1A
KEGG ortholog K11011
Symbol: set1A

## Pathways
Shigellosis (map05131)

## Functional classification
KEGG Orthology (KO) > Brite Hierarchies > Protein families: signaling and cellular processes > Bacterial toxins
Bacterial toxins > Type III toxins: Intracellular toxins > Others > Enterotoxin ShET-1

## References
Behrens M et al. Regulation of the overlapping pic/set locus in Shigella flexneri and enteroaggregative Escherichia coli. Infect Immun 70:2915-25 (2002) doi:10.1128/IAI.70.6.2915-2925.2002
